MNXR199947: reaction in the MetaNetX namespace

Reaction: diphosphate (MNXM11) + a L-2,3-diaminopropanoyl-[SulM L-2,3-diaminopropanoate-carrier protein domain] (MNXM1562592) + AMP (MNXM728294) = a [SulM alanyl-carrier protein domain] (MNXM1563139) + H(+) (MNXM1) + ATP (MNXM3) + (S)-2,3-diaminopropanoate (MNXM741396)
Mass and charge balanced.
Compounds:
- diphosphate (MNXM11; chebi:33019), HO7P2, charge -3, SMILES [H]OP(=O)([O-])OP(=O)([O-])[O-]
- a L-2,3-diaminopropanoyl-[SulM L-2,3-diaminopropanoate-carrier protein domain] (MNXM1562592; metacycM:2-3-DAP-SulM), C17H33N5O9PS*2, charge 1, SMILES [*]N[C@@H](COP(=O)([O-])OCC(C)(C)[C@@H](O)C(=O)NCCC(=O)NCCSC(=O)[C@@H]([NH3+])C[NH3+])C([*])=O
- AMP (MNXM728294; chebi:456215), C10H12N5O7P, charge -2, SMILES NC1=NC=NC2=C1N=CN2[C@@H]1O[C@H](COP(=O)([O-])[O-])[C@@H](O)[C@H]1O
- a [SulM alanyl-carrier protein domain] (MNXM1563139; metacycM:SulM-NRPS-L-Ala-Domain), C14H25N3O8PS*2, charge -1, SMILES [*]N[C@@H](COP(=O)([O-])OCC(C)(C)[C@@H](O)C(=O)NCCC(=O)NCCS)C([*])=O
- H(+) (MNXM1; mnx:PROTON), H, charge 1, SMILES [H+]
- ATP (MNXM3; chebi:30616), C10H12N5O13P3, charge -4, SMILES NC1=NC=NC2=C1N=CN2[C@@H]1O[C@H](COP(=O)([O-])OP(=O)([O-])OP(=O)([O-])[O-])[C@@H](O)[C@H]1O
- (S)-2,3-diaminopropanoate (MNXM741396; chebi:57721), C3H8N2O2, charge 0, SMILES N[C@@H](C[NH3+])C(=O)[O-]
EC numbers: 6.2.1.M42

The same reaction in each source database:
- MetaCyc RXN-23289: L-2,3-diaminopropanoate + a [SulM alanyl-carrier protein domain] + ATP => a L-2,3-diaminopropanoyl-[SulM L-2,3-diaminopropanoate-carrier protein domain] + AMP + diphosphate
